Text mining of the figure suggests these Homo sapiens genes: CASP5, CASP14, CASP4, CASP8, CASP10, CASP7, CASP12, CASP2, CASP1, CASP6, FASLG, CASP3, CASP9

Caption: Model of ANG II-induced apoptosis. ANG II-induced apoptosis of VSMC is characterized by marked inhibition of pAkt and pFKHR, and stimulation of extrinsic cell death signaling pathway via an increase in total FasL expression and the activity of caspase-8 and a reduction in soluble FasL expression.
Paper: ANG II induces apoptosis of human vascular smooth muscle via extrinsic pathway involving inhibition of Akt phosphorylation and increased FasL expression. Yangxin Li, et al. Am J Physiol Heart Circ Physiol. ;290(5):H2116-H2123. PMC3217239, Fig. 8
Pathway figure: ANG II-induced apoptosis
